Pathway: selenocysteinyl-tRNA(Sec) biosynthesis
Organism: Corynebacterium efficiens (strain DSM 44549 / YS-314 / AJ 12310 / JCM 11189 / NBRC 100395)

Class: Aminoacyl-tRNA biosynthesis

Sub-pathway: L-seryl-tRNA(Sec) from L-serine and tRNA(Sec)
Step 1 of 1: Serine--tRNA ligase, gene serS (CE2724), UniProt Q8FLY5, EC 6.1.1.11
  tRNA(Ser) + L-serine + ATP = L-seryl-tRNA(Ser) + AMP + diphosphate + H(+) [RHEA:12292]
  tRNA(Sec) + L-serine + ATP = L-seryl-tRNA(Sec) + AMP + diphosphate + H(+) [RHEA:42580]
  Location: Cytoplasm
  Evidence for the pathway: by sequence model
